Increase, Oxidative Stress leads to Inflammation, Liver
Key event relationship 3791, AOP-Wiki
Upstream event: Increase, Oxidative Stress
Downstream event: Inflammation, Liver

Part of:
- Intestinal FXR inhibition leading to steatohepatitis via gut‑liver axis dysregulation (AOP 642)
- Binding and activation of AhR/PPARγ lead to lipid metabolism disorders (AOP 646)